Pathway figure: VPA inhibits monocyte to DC cell differentiation
Paper: Exploring the Drug Repurposing Versatility of Valproic Acid as a Multifunctional Regulator of Innate and Adaptive Immune Cells. Rodolfo Soria-Castro, et al. J Immunol Res. 2019;2019:9678098. PMC6437734, F4
Automatic matches of the figure's words to Homo sapiens gene names (unchecked): IRF4, CD80, CD86, ICAM1, STAT6, IL4R, CD83, STAT3, IL4

Caption: VPA inhibits monocyte to DC cell differentiation. VPA suppresses monocyte to DC differentiation after being stimulated with IL-4 and GM-CSF, by affecting RelB translocation (a noncanonic NF-κB subunit) into the nucleus, which contributes to the reduction in the expression of diverse characteristic surface molecules from immature DCs, including costimulation (CD80, CD83, and CD86), adhesion (ICAM-1/CD54 and DC-SIGN), MHC-II (HLA-DR), and CD1 isoform (a, b, and c) molecules. Green arrows indicate the processes, molecules, or mediators in the signaling pathway that are augmented and/or promoted by VPA. Red arrows indicate processes, molecules, or mediators in the signaling pathway that are inhibited by VPA.
